Organism: Homo sapiens
Source: CollecTRI2
Regulator class: candidate transcription cofactor
Content: signed links from curated resources and from text mining of abstracts (ExTRI2); counts in brackets are statements of an increase or a decrease

Activated targets (30):
- ACSL1 (acyl-CoA synthetase long chain family member 1): ExTRI2 (2 up, 0 down); PMID 36872063, 25784542
- CD36 (CD36 molecule (CD36 blood group)): ExTRI2; PMID 20950277
- CDH1 (cadherin 1): ExTRI2; PMID 28574613
- CDKN1C (cyclin dependent kinase inhibitor 1C): ExTRI2; PMID 26883797
- CEBPA (CCAAT enhancer binding protein alpha): ExTRI2 (3 up, 0 down); PMID 20194620, 29272473
- CEBPB (CCAAT enhancer binding protein beta): ExTRI2; PMID 35196497, 20194620
- CHFR (checkpoint with forkhead and ring finger domains): ExTRI2; PMID 23454125
- CIDEA (cell death inducing DFFA like effector a): ExTRI2 (4 up, 0 down); PMID 37748256
- CORO1A (coronin 1A): ExTRI2; PMID 26883797
- CPT1B (carnitine palmitoyltransferase 1B): ExTRI2 (2 up, 0 down); PMID 36872063, 25784542
- CREBBP (CREB binding lysine acetyltransferase): ExTRI2; PMID 16287980
- CRMP1 (collapsin response mediator protein 1): ExTRI2; PMID 35064188
- CYP24A1 (cytochrome P450 family 24 subfamily A member 1): ExTRI2; PMID 24586832
- DCUN1D1 (defective in cullin neddylation 1 domain containing 1): ExTRI2; PMID 23908357
- DDIAS (DNA damage induced apoptosis suppressor): ExTRI2; PMID 37711550
- DVL3 (dishevelled segment polarity protein 3): ExTRI2; PMID 23908357
- FABP3 (fatty acid binding protein 3): ExTRI2; PMID 20950277
- GATA4 (GATA binding protein 4): ExTRI2 (2 up, 0 down); PMID 20417598
- GATA6 (GATA binding protein 6): ExTRI2 (2 up, 0 down); PMID 20417598
- GSK3B (glycogen synthase kinase 3 beta): ExTRI2; PMID 33687053
- MAFA (MAF bZIP transcription factor A): ExTRI2 (2 up, 0 down); PMID 27644314
- MEF2A (myocyte enhancer factor 2A): ExTRI2 (2 up, 0 down); PMID 23224591, 25483061
- MSTN (myostatin): ExTRI2 (2 up, 0 down); PMID 24344126
- NDRG2 (NDRG family member 2): ExTRI2; PMID 29060933
- PDX1 (pancreatic and duodenal homeobox 1): ExTRI2; PMID 27644314
- PPARG (peroxisome proliferator activated receptor gamma): ExTRI2 (3 up, 0 down); PMID 20194620, 29272473
- RXRA (retinoid X receptor alpha): ExTRI2; PMID 24586832
- SERPINE1 (serpin family E member 1): ExTRI2; PMID 34452628
- SUMO4 (small ubiquitin like modifier 4): ExTRI2; PMID 24671712
- VDR (vitamin D receptor): ExTRI2; PMID 24586832

Repressed targets (29):
- AKT1 (AKT serine/threonine kinase 1): ExTRI2; PMID 23691130
- CCND1 (cyclin D1): ExTRI2 (2 up, 1 down); PMID 29535048, 27644314
- CDH2 (cadherin 2): ExTRI2; PMID 28574613
- COL1A1 (collagen type I alpha 1 chain): ExTRI2; PMID 29535048
- CTNNB1 (catenin beta 1): ExTRI2 (0 up, 6 down); PMID 30431078, 34950583, 36543805, 29535048, 24969559, 23098437, 11489887
- ESR1 (estrogen receptor 1): ExTRI2; PMID 24422630
- FGF21 (fibroblast growth factor 21): ExTRI2; PMID 33934381
- FLT4 (fms related receptor tyrosine kinase 4): ExTRI2; PMID 19706680
- FN1 (fibronectin 1): ExTRI2; PMID 28574613
- FOXP2 (forkhead box P2): ExTRI2; PMID 26212494
- HOXC10 (homeobox C10): ExTRI2; PMID 35196497
- IFIH1 (interferon induced with helicase C domain 1): ExTRI2; PMID 28250012
- IFNB1 (interferon beta 1): ExTRI2 (0 up, 2 down); PMID 22028379
- INA (internexin neuronal intermediate filament protein alpha): ExTRI2; PMID 37543305
- MMP13 (matrix metallopeptidase 13): ExTRI2 (0 up, 5 down); PMID 26369384, 24008762
- MYC (MYC proto-oncogene, bHLH transcription factor): ExTRI2; PMID 29535048
- MYOCD (myocardin): ExTRI2; PMID 36293488
- NDN (necdin, MAGE family member): ExTRI2 (0 up, 4 down); PMID 31433978
- NOS3 (nitric oxide synthase 3): ExTRI2; PMID 25689261
- NR1I2 (nuclear receptor subfamily 1 group I member 2): ExTRI2; PMID 26063058
- NUP153 (nucleoporin 153): ExTRI2; PMID 22688647
- PPARGC1A (PPARG coactivator 1 alpha): ExTRI2; PMID 37013149
- RORC (RAR related orphan receptor C): ExTRI2; PMID 37301920
- SCN9A (sodium voltage-gated channel alpha subunit 9): ExTRI2 (1 up, 2 down); PMID 23836888, 37862053
- SDHA (succinate dehydrogenase complex flavoprotein subunit A): ExTRI2; PMID 36708515
- SIRT1 (sirtuin 1): ExTRI2; PMID 23024374
- SLC22A8 (solute carrier family 22 member 8): ExTRI2 (0 up, 2 down); PMID 31054272
- TP53 (tumor protein p53): ExTRI2; PMID 19090619, 31625212
- UCP1 (uncoupling protein 1): ExTRI2; PMID 37013149

Targets with no sign in the literature, given a positive sign by the database's default rules (13):
- APP (amyloid beta precursor protein): ExTRI2; PMID 29862363
- CBX4 (chromobox 4): ExTRI2; PMID 20417598
- CDKN1A (cyclin dependent kinase inhibitor 1A): ExTRI2; PMID 28582471
- ERG (ETS transcription factor ERG): ExTRI2; PMID 33842551
- FOXM1 (forkhead box M1): ExTRI2; PMID 24918286
- JUN (Jun proto-oncogene, AP-1 transcription factor subunit): ExTRI2; PMID 15701643
- MDM2 (MDM2 proto-oncogene): ExTRI2; PMID 21183956
- NABP2 (nucleic acid binding protein 2): ExTRI2; PMID 32576812
- ORC2 (origin recognition complex subunit 2): ExTRI2; PMID 29050267
- PLIN2 (perilipin 2): ExTRI2; PMID 20950277
- SMAD4 (SMAD family member 4): ExTRI2; PMID 18321803
- SOX9 (SRY-box transcription factor 9): ExTRI2; PMID 30542495
- WWOX (WW domain containing oxidoreductase): ExTRI2; PMID 24969559

Regulator: SENP2 (SUMO specific peptidase 2)
